Pathway figure: Genetic Variation in Calcium Sensing Receptor (CASR) and Risk of Colon Cancer
Paper: Genetic Variation in Calcium Sensing Receptor (CASR) and Risk of Colon Cancer. Linda M Dong, et al. Cancer Epidemiol Biomarkers Prev. ;17(10):2755-2765. PMC2633716, F1
Possible Homo sapiens genes, matched automatically to the figure's text: CASR, CYP24A1, VDR

Caption: Circulating calcium and calcium in the colon lumen binds to CASR to activate signaling pathways involved in cell growth control and differentiation. Active vitamin D (1,25(OH)2) binds to the nuclear receptor VDR, which directly regulates the transcription of CASR through binding to two vitamin D response elements (VDRE) in the CASR promoter regions. 25-hydroxyvitamin D (25(OH)D) can be activated within the colon cell to 1,25(OH)2 by 1-α hydroxylase (CYP27B1) and deactivated by 24-α hydroxylase (CYP24A1).
